Text mining of the figure suggests these Homo sapiens genes: BAD, RAC1, MTOR, RHOA
Text mining of the figure suggests these Mus musculus genes: Bad, Rac1, Mtor, Rhoa, Myc

Caption: Schematic representation of the integrin outside-in signaling. Through the activation of focal adhesion kinase (FAK) via integrins, Src is activated (not shown). (1) Rac1 GTPase is recruited to the plasma membrane, GDP-GTP exchange occurs and controls actin assembly in nascent protrusions [,]. At later stages, RhoA activity increases, leading to the formation actin stress fibers and stimulates actomyosin contractility via its downstream effector Rho-associated protein kinase (ROCK) []; (2) Integrin mediated FAK activation triggers the mitogen-activated protein kinase (MAPK) pathway. Different transcription factors are phosphorylated, leading to the expression of pro-proliferation genes; (3) The PIP3K/AKT pathway activation leads to enhanced translation of pro-survival and pro-proliferation genes via the mammalian target of rapamycin (mTOR) pathway. The phosphatidylinositol-3-phosphate kinase/AKR mouse thymoma kinase (PIP3K/AKT) pathway cross-talk with the Hippo pathway via Yes-associated protein (YAP). YAP is a transcription factor that can induce for example expression of the anti-apoptotic proteins survivin and Bcl-xL []. (Of note, there are a plethora of cross-talks between all these pathways that are not discussed here for simplication purposes). Arrows: interaction with another protein or promotion of a specific cell behavior; T-bar: inhibition; dotted boxes: effect/consequence from the signaling cascade; big ellipse in green: cell; small ellipse in white: nucleus.
Paper: Integrins in the Spotlight of Cancer. Daniela Bianconi, et al. Int J Mol Sci. 2016 Dec;17(12):2037. PMC5187837, F1
Pathway figure: The integrin outside-in signaling
